SEC22B (SEC22 vesicle trafficking protein homolog B (S. cerevisiae) (gene/pseudogene))
Signalling relations curated in SPIKE. Organism: Homo sapiens.

Upstream: ATM regulates (effect not stated) SEC22B by phosphorylation [Matsuoka 2007, PMID 17525332]
Interacts with: ACTN2 (IP) [PMID 16713569]; STX5 (IP) [PMID 16189514]; NSF (IP) [PMID 20562859]